EMD
Type: protein
Organism: Homo sapiens
Identifier: P50402
Protein name: Emerin

Curated causal relations that act on it:
SRC (Proto-oncogene tyrosine-protein kinase Src) down-regulates EMD by phosphorylation at Tyr59 (SSSAASSySFSDLNS), Tyr95 (KGYNDDYyEESYFTT), Tyr74 (TRGDADMyDLPKKED).
  Evidence (PMID 19789182; Homo sapiens, HeLa cell, muscle): Src phosphorylated emerin specifically at y59, y74 and y95; interestingly y-to-f substitutions at identified src sites reduced recombinant emerin binding to endogenous baf